Fatty acid biosynthesis in Neisseria gonorrhoeae (strain NCCP11945)

Class: Lipid metabolism

Member: Acyl carrier protein, gene acpP (NGK_2520), UniProt B4RR62
  Location: Cytoplasm
  Function: Carrier of the growing fatty acid chain in fatty acid biosynthesis.
  Evidence for the pathway: by sequence model
Member: Beta-ketoacyl-[acyl-carrier-protein] synthase III, gene fabH (NGK_2647), UniProt B4RJI1, EC 2.3.1.180
  malonyl-[ACP] + acetyl-CoA + H(+) = 3-oxobutanoyl-[ACP] + CO2 + CoA [RHEA:12080]
  Location: Cytoplasm
  Function: Catalyzes the condensation reaction of fatty acid synthesis by the addition to an acyl acceptor of two carbons from malonyl-ACP. Catalyzes the first condensation reaction which initiates fatty acid synthesis and may therefore play a role in governing the total rate of fatty acid production. Possesses both acetoacetyl-ACP synthase and acetyl transacylase activities. Its substrate specificity determines the biosynthesis of branched-chain and/or straight-chain of fatty acids.
  Evidence for the pathway: by sequence model
